Pathway: S-adenosyl-L-methionine biosynthesis
Organism: Frankia casuarinae (strain DSM 45818 / CECT 9043 / HFP020203 / CcI3)

Class: Amino-acid biosynthesis

Sub-pathway: S-adenosyl-L-methionine from L-methionine
Step 1 of 1: S-adenosylmethionine synthase 1, gene metK1 (Francci3_2993), UniProt Q2J8P2, EC 2.5.1.6
  L-methionine + ATP + H2O = S-adenosyl-L-methionine + phosphate + diphosphate [RHEA:21080]
  Cofactors: Mg(2+), K(+)
  Location: Cytoplasm
  Evidence for the pathway: by sequence model
Step 1 of 1: S-adenosylmethionine synthase 2, gene metK2 (Francci3_3192), UniProt Q2J843, EC 2.5.1.6
  L-methionine + ATP + H2O = S-adenosyl-L-methionine + phosphate + diphosphate [RHEA:21080]
  Cofactors: Mg(2+), K(+)
  Location: Cytoplasm
  Evidence for the pathway: by sequence model
